Source: MetaCyc pathway diagram

Processes:
1. 2-oxoglutarate + phe <=> keto-phenylpyruvate + glu
   catalysed by: aromatic amino acid transaminase; tryptophan aminotransferase [cytoplasm]; TyrB (needs or is activated by PLP) (inhibited by tyr, 3-methyl-2-oxobutanoate, leu); IlvE; aromatic amino acid aminotransferase I; phenylalanine transaminase; AroJ (inhibited by glu); AspC (needs or is activated by PLP) (inhibited by 2-methylaspartate, maleate); HisC (needs or is activated by PLP) (inhibited by L-histidinol phosphate, tyr, phe)
2. keto-phenylpyruvate + H+ <=> phenylacetaldehyde + CO2
   catalysed by: phenylpyruvate decarboxylase; 2-oxo acid decarboxylase; pyruvate decarboxylase 3; pyruvate decarboxylase 2; pyruvate decarboxylase 1
3. phenylacetaldehyde + NAD+ + H2O <=> 2 H+ + NADH + phenylacetate
   catalysed by: StyD; PeaE; FeaB (inhibited by phenylacetaldehyde); phenylacetaldehyde dehydrogenase; fatty aldehyde dehydrogenase [peroxisomal membrane]; ALDHI; benzaldehyde dehydrogenase

Pathway name: L-phenylalanine degradation II (anaerobic)

Identifier: ANAPHENOXI-PWY
